# CREB1 (cAMP responsive element binding protein 1) (part 2 of 3)

Organism: Homo sapiens
Source: CollecTRI2
Regulator class: DNA-binding transcription factor
Content: signed links from curated resources and from text mining of abstracts (ExTRI2); counts in brackets are statements of an increase or a decrease

Activated targets, continued:
- CREM: ExTRI2, NTNU Curated (13 up, 7 down); PMID 11988318, 23966689, 28009352, 21642009, 23898803, 8609995, 10802034, 25505876 and 13 more
- F2RL1: ExTRI2; PMID 18647225
- PROS1: ExTRI2; PMID 32043504
- GCH1: ExTRI2, SIGNOR, NTNU Curated (9 up, 2 down); PMID 16149046, 19447893, 19389836
- HOXA9: ExTRI2; PMID 19620287
- EGR1: ExTRI2, NTNU Curated, DoRothEA_A (40 up, 2 down); PMID 16497989, 17631291, 18718863, 18814180, 10391889, 30939252, 18783846, 18088355 and 33 more
- IL33: ExTRI2 (4 up, 0 down); PMID 30257479, 34531316, 22634618
- CCAR1: ExTRI2; PMID 30523220
- XIAP: ExTRI2; PMID 28063408, 31240993
- PRKCG: ExTRI2; PMID 16319314
- TRIM33 (tripartite motif containing 33): ExTRI2; PMID 32267915
- GADD45B: ExTRI2, NTNU Curated (2 up, 0 down); PMID 22607375
- MYC: ExTRI2 (6 up, 1 down); PMID 27913436, 25109834, 35696016, 27010855, 18356083, 25960164, 30140938
- AANAT (aralkylamine N-acetyltransferase): ExTRI2, TFactS, NTNU Curated (10 up, 1 down); PMID 16399907, 10949537, 12457232, 10355290, 16217122, 37746893, 34763165, 21771889 and 4 more
- EXO1: ExTRI2, TFactS, GEREDB (2 up, 0 down); PMID 12531389, 26004186
- CSF2: ExTRI2 (4 up, 0 down); PMID 27118435, 2196176, 7504230, 12432566
- ATF5 (activating transcription factor 5): ExTRI2, TFactS; PMID 14973073, 22936798, 12766482
- EREG: ExTRI2 (2 up, 0 down); PMID 33189864, 33068422
- IBSP: ExTRI2, GEREDB, NTNU Curated (3 up, 0 down); PMID 18088579, 22492284, 25895664, 16982753, 21276840, 23266625, 23485603
- SDS: ExTRI2, TFactS, NTNU Curated; PMID 9989941
- MIR188: ExTRI2; PMID 27708404
- CCL3: ExTRI2, CytReg (2 up, 1 down); PMID 24038085, 32478376
- CCNE1: ExTRI2 (3 up, 1 down); PMID 34953207, 27458098, 27527859, 33676941
- CHRD: GEREDB; PMID 18675264
- CCAT1: ExTRI2; PMID 35696016
- TFPI2 (tissue factor pathway inhibitor 2): ExTRI2; PMID 23643942
- AVP: ExTRI2, GEREDB (6 up, 0 down); PMID 9389510, 15089973, 24053164, 22079318, 21135157, 23013026
- NFE2L2 (NFE2 like bZIP transcription factor 2): ExTRI2 (3 up, 0 down); PMID 36334342, 24997245, 32566081, 34257818
- ALPP: ExTRI2; PMID 27716996
- IGFBP4: ExTRI2; PMID 30021350
- ZBTB40: ExTRI2; PMID 30661131
- GAS6: ExTRI2; PMID 35595103
- IGFBP1: ExTRI2, TFactS; PMID 26690777
- THEM4: ExTRI2; PMID 24771044
- PPARG: ExTRI2, NTNU Curated (15 up, 5 down); PMID 22553076, 17071615, 28770225, 14614508, 23712033, 38026190, 25562427, 10629058 and 8 more
- CREBBP: ExTRI2 (3 up, 0 down); PMID 30137205, 12716414, 23100029, 36477795, 9877775
- ALAS1 (5'-aminolevulinate synthase 1): ExTRI2 (5 up, 2 down); PMID 11139395, 10600163
- EMP2: ExTRI2 (2 up, 0 down); PMID 25940704
- FN1: ExTRI2, HTRI, TFactS, GEREDB, NTNU Curated, DoRothEA_A (16 up, 3 down); PMID 8803927, 12372774, 1320003, 15908479, 8648265, 22357921, 1404598, 15608673 and 16 more
- AGT: ExTRI2, NTNU Curated (10 up, 0 down); PMID 11108139, 23407882, 29506687, 9445391, 9790965
- POU2AF1: ExTRI2, TFactS, GEREDB (3 up, 0 down); PMID 10843692, 18775326, 16618600, 23818250
- SLC2A4: ExTRI2 (3 up, 1 down); PMID 30897323, 11375992, 31647947, 19254572
- ENG: ExTRI2; PMID 32289262
- APEX1: ExTRI2, GEREDB, NTNU Curated (14 up, 0 down); PMID 20573957, 17938202, 24416428, 10441516, 27698937, 24114393, 21729715
- RAB17: ExTRI2; PMID 36038012
- ASAH1: ExTRI2, NTNU Curated (4 up, 0 down); PMID 19298866, 22580231
- IFNA1: ExTRI2; PMID 26819312
- ERN1: ExTRI2 (2 up, 0 down); PMID 26642955, 20447464
- POLB: ExTRI2, TFactS (5 up, 0 down); PMID 22406678, 8702497, 7819226, 21172930, 1534405, 12909347
- IL20RB (interleukin 20 receptor subunit beta): ExTRI2; PMID 37553583
- GREM1: ExTRI2 (3 up, 0 down); PMID 30802716
- HBG1: ExTRI2, NTNU Curated (9 up, 0 down); PMID 19861239, 22469229, 21497119, 31789406, 24223142, 16896160
- HAS1: ExTRI2; PMID 35008494
- SLC22A8: ExTRI2, TRRUST, GEREDB, NTNU Curated (3 up, 0 down); PMID 16809478
- SEMA7A: ExTRI2; PMID 29269512
- FASLG: ExTRI2 (2 up, 0 down); PMID 30546087
- IL17A: ExTRI2, GEREDB, NTNU Curated (12 up, 1 down); PMID 15218177, 29377102, 24045154, 29050947, 31413135, 26031354, 36467126, 24634488
- AGRP: ExTRI2; PMID 37277610, 32507042
- HAMP (hepcidin antimicrobial peptide): ExTRI2; PMID 24598129
- RN7SL1: ExTRI2; PMID 10593606
- NR4A1: ExTRI2 (13 up, 3 down); PMID 26647388, 19968756, 26597820, 27876882, 22079318, 36565944, 25128602, 15910281 and 8 more
- TYRP1: ExTRI2 (5 up, 0 down); PMID 35009097, 31704261, 37138409, 37049743, 33389492, 30408247
- CTSB: ExTRI2, GEREDB; PMID 17724614, 23195957
- CYP11B2: ExTRI2, TRRUST, TFactS, NTNU Curated, DoRothEA_A (7 up, 0 down); PMID 11196473, 20097716, 21249615, 33657579
- ISG15: ExTRI2; PMID 32641707
- SLC6A3: ExTRI2; PMID 26295793
- GJA1 (gap junction protein alpha 1): ExTRI2 (6 up, 1 down); PMID 26806558, 28203706, 19719782, 22564436, 26508620, 21965676
- SSTR2: ExTRI2, TFactS (2 up, 0 down); PMID 30038293
- GSTP1: ExTRI2, TFactS, GEREDB, NTNU Curated (3 up, 0 down); PMID 12210727, 28288932
- STING1: Pavlidis2021 (3 up, 0 down); PMID 27835584
- MIR212: ExTRI2; PMID 21059906
- LEP: ExTRI2, GEREDB, NTNU Curated (9 up, 3 down); PMID 18787032, 20484458, 23056265, 30709903, 26301810, 11375992, 29018059, 27381457 and 3 more
- IL13 (interleukin 13): ExTRI2, NTNU Curated (5 up, 0 down); PMID 17166845, 31555361, 16155604
- RAB25: ExTRI2, HTRI, NTNU Curated (2 up, 0 down); PMID 21075212
- LTBR: ExTRI2 (2 up, 0 down); PMID 36118831
- IL17F: ExTRI2; PMID 29050947, 26031354
- IL2RA (interleukin 2 receptor subunit alpha): ExTRI2, NTNU Curated (5 up, 0 down); PMID 15993752, 11416131, 2196176, 2843985
- STAT4: ExTRI2, NTNU Curated (2 up, 0 down); PMID 16301617
- PPP1R15A (protein phosphatase 1 regulatory subunit 15A): ExTRI2; PMID 29539420
- OCLN: ExTRI2; PMID 36521514
- MYOD1: TFactS, SIGNOR (2 up, 0 down); PMID 21902831
- DNMT1: ExTRI2; PMID 31182635
- TTR: ExTRI2 (2 up, 0 down); PMID 17512093, 32950104
- HTR3A: ExTRI2; PMID 37311497
- RFC3: ExTRI2, Pavlidis2021 (2 up, 0 down); PMID 25541153
- GHRH: ExTRI2, GEREDB; PMID 16141355
- NGF: ExTRI2, NTNU Curated (7 up, 0 down); PMID 15135217, 16632469, 36462314, 29872754, 35636253, 32037984, 32312253
- ATP6V1C1: TFactS; PMID 14973073
- DICER1: ExTRI2 (2 up, 0 down); PMID 33176626
- CCL22: ExTRI2, NTNU Curated (2 up, 0 down); PMID 18287226, 31678866
- G6PD: ExTRI2, GEREDB (3 up, 0 down); PMID 20103717, 17273168
- PMAIP1: ExTRI2 (6 up, 0 down); PMID 17971907, 33982799, 36924905, 25365078, 16832344
- ALOX15: ExTRI2 (2 up, 0 down); PMID 20861348
- MME: ExTRI2; PMID 32950104
- TGFB2: ExTRI2, TFactS, CytReg, GEREDB, NTNU Curated (13 up, 0 down); PMID 11776974, 20629536, 10567368, 25084773, 26944191, 17767158, 25274684, 32832354 and 1 more
- HPSE: ExTRI2; PMID 15368349
- E2F1: ExTRI2; PMID 20805990, 21900400
- TOM1: TFactS; PMID 14973073
- GABARAP: TFactS; PMID 14973073
- MPC1: ExTRI2 (6 up, 0 down); PMID 31166615
- KDM2B: ExTRI2; PMID 24519938
- HERPUD1: ExTRI2, TFactS; PMID 14973073, 17020760
- ACHE: ExTRI2, TFactS, NTNU Curated (2 up, 0 down); PMID 11312608, 29535608, 30076217, 16838434
- PPM1D: ExTRI2, TRRUST, GEREDB; PMID 19015127
- GZMB: ExTRI2, TFactS, NTNU Curated (3 up, 1 down); PMID 18724371, 36342273, 36361609, 29658580
- MYH2: ExTRI2; PMID 26499038
- P2RY2: ExTRI2; PMID 38173934
- CDO1: ExTRI2; PMID 38110408
- TGFB3: ExTRI2, CytReg, NTNU Curated (15 up, 0 down); PMID 28148567, 16891311, 21308733, 23206300, 37098516, 31530804
- CACNA1H (calcium voltage-gated channel subunit alpha1 H): ExTRI2; PMID 31527367
- ADAM10 (ADAM metallopeptidase domain 10): ExTRI2 (6 up, 0 down); PMID 29615891, 28079060, 33935689, 29710396, 28624220
- IGF1R: ExTRI2 (5 up, 0 down); PMID 19738069, 24437490, 28959186
- MCL1: ExTRI2 (17 up, 0 down); PMID 26670606, 35380709, 25986861, 10454566, 30213730, 26755589, 37000865, 28186506 and 6 more
- FCGR2A: ExTRI2 (3 up, 0 down); PMID 16709925
- ETV5: ExTRI2; PMID 36949068
- GRIA2: ExTRI2; PMID 16990276
- NOS3: ExTRI2, NTNU Curated (7 up, 0 down); PMID 16497991, 16651461, 22669896, 30856465, 25966978
- PGP: ExTRI2 (2 up, 0 down); PMID 24796664
- CYP17A1: ExTRI2, TRRUST, DoRothEA_A (3 up, 0 down); PMID 2543297, 22827930, 29757997, 29167276, 12193547
- EDNRB: ExTRI2 (2 up, 0 down); PMID 26030901, 28977677
- PC (pyruvate carboxylase): ExTRI2 (2 up, 0 down); PMID 38082474, 20171190
- SLC15A1 (solute carrier family 15 member 1): ExTRI2, GEREDB (3 up, 0 down); PMID 16963449
- MIR15B: ExTRI2 (3 up, 0 down); PMID 26931521, 37435035
- RPS6KB1: ExTRI2; PMID 15389876
- CYP24A1: ExTRI2; PMID 36183832, 31439663
- MMP1: ExTRI2, NTNU Curated (4 up, 0 down); PMID 23775082, 32330364
- NDC80: ExTRI2, TRRUST, GEREDB (5 up, 0 down); PMID 17822787
- VCAM1: ExTRI2, GEREDB (3 up, 1 down); PMID 16715652, 38205641, 18492825, 26283324, 17055512
- APOE: ExTRI2 (3 up, 0 down); PMID 26546821
- ASS1 (argininosuccinate synthase 1): ExTRI2; PMID 24556046
- KLK3: ExTRI2, NTNU Curated; PMID 15691881
- S100P (S100 calcium binding protein P): ExTRI2, NTNU Curated (7 up, 0 down); PMID 18636203, 20155429, 20890108, 21947242
- BMP2: ExTRI2, NTNU Curated (10 up, 0 down); PMID 21695256, 22133875, 28541393, 26143356
- ITGAM: ExTRI2 (3 up, 0 down); PMID 16551637, 12714583, 15385432
- IVL: ExTRI2; PMID 15025563
- QRSL1: ExTRI2; PMID 29038332
- TRPC6 (transient receptor potential cation channel subfamily C member 6): ExTRI2; PMID 22226089
- FGF23: ExTRI2; PMID 25752607
- PDE3B: ExTRI2; PMID 16702214
- POFUT1 (protein O-fucosyltransferase 1): ExTRI2; PMID 31209283
- ENTPD1: ExTRI2, Pavlidis2021 (9 up, 0 down); PMID 20178980, 27430240, 19293384, 25428621, 29426578, 32452837
- HMOX1 (heme oxygenase 1): ExTRI2, TRRUST, TFactS, NTNU Curated, DoRothEA_A (28 up, 2 down); PMID 14523007, 19534727, 17313370, 27412767, 30150424, 26424114, 26492285, 25883219 and 14 more
- GPAM: ExTRI2; PMID 33066354
- RGS2: ExTRI2, NTNU Curated (5 up, 0 down); PMID 24106266, 31865781, 22057271, 22697792
- ITPR3: ExTRI2 (2 up, 0 down); PMID 28669047
- SYNPO: ExTRI2 (2 up, 0 down); PMID 24497609
- IHH: ExTRI2 (2 up, 1 down); PMID 35071224, 14755548
- MIR200C: ExTRI2; PMID 31240993
- BCL2: ExTRI2, HTRI, TRRUST, TFactS, SIGNOR, NTNU Curated, Pavlidis2021, DoRothEA_A (135 up, 6 down); PMID 8816467, 10542244, 17290286, 19626458, 10753867, 12679364, 17219413, 18086876 and 129 more
- TFAM: ExTRI2; PMID 24293320, 31290617, 29709472
- CRH: ExTRI2, TFactS, NTNU Curated (23 up, 0 down); PMID 19416907, 17289845, 20472145, 24065704, 16740657, 12062896, 10319317, 21121974 and 15 more
- SP7: ExTRI2 (4 up, 0 down); PMID 27716996, 28629115
- MMP14: ExTRI2 (2 up, 0 down); PMID 20847309, 17721743
- CXCL12: ExTRI2 (5 up, 0 down); PMID 33045372, 36324232
- PPARA: ExTRI2, TFactS; PMID 23967086, 25975952
- GDA: ExTRI2, SIGNOR, NTNU Curated (7 up, 0 down); PMID 21715638
- NOS2: ExTRI2, TFactS (11 up, 1 down); PMID 34571074, 19455582, 28779377, 22381622, 25675838, 17031850, 23628005, 9400371 and 5 more
- CCN4: ExTRI2 (5 up, 0 down); PMID 19339243, 21376054, 30548452
- TYR: ExTRI2, NTNU Curated (31 up, 2 down); PMID 17083486, 27343558, 30987288, 35009097, 24107097, 27242917, 26601420, 35566061 and 26 more
- CFTR: ExTRI2, TFactS; PMID 8943230
- HLA-DOB: ExTRI2, TRRUST, NTNU Curated, DoRothEA_A; PMID 12938212
- KPRP: ExTRI2; PMID 37156706
- HMGCS2: ExTRI2, NTNU Curated; PMID 10026135, 10620495
- HBEGF: ExTRI2; PMID 31530804
- SETD2: ExTRI2 (2 up, 0 down); PMID 31994732, 26172293
- AGER: GEREDB; PMID 12167613
- TPM3: ExTRI2; PMID 22740512
- DBH: ExTRI2, TFactS, NTNU Curated, DoRothEA_A (5 up, 0 down); PMID 9341190, 9763470, 8753872, 24252179
- KCNA3: ExTRI2; PMID 20211981
- CCL20: ExTRI2 (2 up, 0 down); PMID 22013453
- TRAJ60: ExTRI2; PMID 9106660, 7651541, 2083253
- SLC13A5: ExTRI2 (4 up, 0 down); PMID 24222346, 32444674
- SCD: ExTRI2, NTNU Curated (2 up, 0 down); PMID 23637738, 37957645
- ABCG4: ExTRI2 (2 up, 0 down); PMID 30834613
- HNF4A: ExTRI2, GEREDB (3 up, 1 down); PMID 20670916, 36208661, 23967086
- REM2: ExTRI2 (2 up, 0 down); PMID 28259675
- NOX1: ExTRI2 (2 up, 0 down); PMID 35245485, 15913451
- DDIT4: ExTRI2 (4 up, 0 down); PMID 26296313
- MUC2: ExTRI2, GEREDB, NTNU Curated (12 up, 0 down); PMID 17646388, 16227528, 20198339, 32283838, 29290997
- DNMT3A: ExTRI2 (4 up, 0 down); PMID 33051852
- SOX12: ExTRI2; PMID 30922917
- NTRK2: ExTRI2, NTNU Curated (9 up, 0 down); PMID 15234351, 17553693, 8601816, 35801985, 9773357, 16269011, 22226089, 37626746
- HDAC8: ExTRI2; PMID 30426726
- MMP2: ExTRI2, TRRUST, NTNU Curated (23 up, 7 down); PMID 10506168, 19324884, 23799155, 17258390, 15280448, 23494562, 25623089, 11642609 and 17 more
- FOXP3: ExTRI2, IntAct, GEREDB, NTNU Curated (9 up, 1 down); PMID 17591856, 24298014, 38010286, 20064450, 24958888, 22613483, 30166541
- CCK: ExTRI2, TRRUST, GEREDB, NTNU Curated (10 up, 1 down); PMID 15030385, 15073527, 20226774, 10960361, 25984632, 8561897
- ICAM1 (intercellular adhesion molecule 1): ExTRI2, TFactS, NTNU Curated (7 up, 1 down); PMID 14754893, 21199900, 24363440, 35245485, 11516758, 23823649, 21491909
- IL1RN: ExTRI2 (5 up, 1 down); PMID 22706077, 29650950, 28383060, 35412062
- EXOSC6: TFactS; PMID 14973073
- APP: ExTRI2 (4 up, 0 down); PMID 28668332, 33602089, 21280074, 17587310, 28855330
- PTHLH: ExTRI2, NTNU Curated (2 up, 0 down); PMID 17321669, 20599715, 37108778, 15728788
- BMAL1: ExTRI2 (3 up, 0 down); PMID 25480789, 37049484, 34481895, 26627259
- PTX3: ExTRI2 (5 up, 0 down); PMID 32239253, 34897684
- SKP2: ExTRI2; PMID 32606967
- POMC: ExTRI2, TFactS, SIGNOR, GEREDB, NTNU Curated (11 up, 0 down); PMID 11081181, 15319449, 24078059, 21586695, 34302909, 28202578, 37900150, 35805082
- MEIS1: ExTRI2, GEREDB, NTNU Curated (2 up, 0 down); PMID 19620287, 17805329
- SERPINB2: ExTRI2 (6 up, 0 down); PMID 11018526, 12105855, 35474062
- FAIM: ExTRI2; PMID 36055580
- SYP: ExTRI2 (2 up, 1 down); PMID 30512229, 23726845, 22449227, 32043504, 32062019
- KDM3A: ExTRI2, NTNU Curated (5 up, 0 down); PMID 22820505
- TNFRSF21: ExTRI2 (2 up, 0 down); PMID 28348459
- BIRC5: ExTRI2; PMID 36439493
- UCHL5: ExTRI2; PMID 23500140
- PLAT: ExTRI2, TRRUST, TFactS, SIGNOR, NTNU Curated, Pavlidis2021, DoRothEA_A (6 up, 10 down); PMID 8647095, 11179965, 7543410, 8710934, 12164863, 32657780, 11018526, 25658447 and 1 more
- BRD2: ExTRI2; PMID 15782814
- RNF44: ExTRI2; PMID 29094484
- NDEL1: ExTRI2 (3 up, 0 down); PMID 27298008
- LRRC10B: ExTRI2; PMID 31182641
- PAGR1: ExTRI2; PMID 23297421
- WNT2: ExTRI2 (3 up, 0 down); PMID 16772171, 22534176
- MIR34A: ExTRI2 (2 up, 0 down); PMID 29192248, 27235866
- PODXL: ExTRI2; PMID 36923530
- GOT2: ExTRI2 (2 up, 0 down); PMID 9422750, 10629058
- CEBPA: ExTRI2 (7 up, 0 down); PMID 35174151, 12437922, 17071615, 11682632, 38026190, 35605401, 16223607
- SCG2: ExTRI2, GEREDB, NTNU Curated (6 up, 0 down); PMID 10648883, 12581877, 8617262, 21853033
- CYP27B1: ExTRI2 (4 up, 0 down); PMID 37441497, 21824271, 36183832, 12899525
- ITPR2: ExTRI2; PMID 28327356
- GSK3A: ExTRI2, TRRUST; PMID 11579131, 27049759
- PER2: ExTRI2, TFactS, NTNU Curated (10 up, 1 down); PMID 17854385, 34481895, 28960346, 21135157, 37827130, 30527742, 32939754, 32807491 and 7 more
- CCNL2: ExTRI2; PMID 19351775
- KLF15: ExTRI2; PMID 22493483, 30050148
- PTPN11 (protein tyrosine phosphatase non-receptor type 11): ExTRI2 (2 up, 0 down); PMID 37786383
- SYT4: ExTRI2; PMID 32974347
- RAC1: ExTRI2 (2 up, 0 down); PMID 15242860, 37435035
- PLIN5: ExTRI2; PMID 32199344
- SLC22A17: ExTRI2 (2 up, 0 down); PMID 31671521
- DAZAP2: ExTRI2 (3 up, 0 down); PMID 31034872
- OPRK1: ExTRI2; PMID 23293139
- CIDEA: ExTRI2; PMID 34864064
- EGF: ExTRI2; PMID 16741954
- GNRH2: ExTRI2, HTRI (4 up, 0 down); PMID 18599546, 19608641
- LGALS4: ExTRI2 (2 up, 0 down); PMID 10849656, 9915817, 11864972
- NR2C2: ExTRI2 (3 up, 0 down); PMID 26762765
- CAST: ExTRI2; PMID 19723289
- MIR150: ExTRI2; PMID 26391398
- CD38: ExTRI2 (2 up, 0 down); PMID 29723871, 37131623
- NQO1: ExTRI2; PMID 27488664, 29090295
- OPALIN: GEREDB; PMID 17442045
- HLA-G: ExTRI2, TFactS (4 up, 0 down); PMID 19758196, 12183445, 26195547, 32993793, 11137218
- CHRM3: ExTRI2; PMID 38173934
- SRSF10: TFactS; PMID 14973073
- FOXA1: ExTRI2, TRRUST, NTNU Curated (2 up, 0 down); PMID 22577344, 33839689
- MIR373: ExTRI2 (3 up, 0 down); PMID 32118353, 35756079, 23857777
- EGR3: ExTRI2, NTNU Curated (9 up, 0 down); PMID 23318675, 36182775, 19965691, 24272970, 33256199, 26300473, 26283324
- ATP6AP2: ExTRI2 (3 up, 0 down); PMID 25994957, 23734002
- CDH11 (cadherin 11): ExTRI2; PMID 33478523, 24618420
- CR2: NTNU Curated; PMID 11342636
- CD14: ExTRI2, NTNU Curated (3 up, 0 down); PMID 17327484
- IL2: ExTRI2, TRRUST, TFactS, CytReg, NTNU Curated, DoRothEA_A (14 up, 2 down); PMID 8814256, 12370343, 12626549, 15993752, 11238674, 11313407, 12432566, 8670878 and 8 more
- CARTPT: ExTRI2, TFactS, GEREDB, NTNU Curated (15 up, 1 down); PMID 16146347, 19046951, 12117553, 19258027, 20451507, 16322355, 27823935, 28842817 and 9 more
- CXCR5: ExTRI2; PMID 14993281
- CRTC1: ExTRI2, TRRUST (2 up, 2 down); PMID 17334997, 28244951, 33723808, 35556215, 20631169, 24760838, 24855942, 18758446
- MEG3: ExTRI2, GEREDB, NTNU Curated (6 up, 0 down); PMID 16793321, 27770549, 30867789
- CTHRC1: ExTRI2; PMID 25263696
- ADORA3: ExTRI2; PMID 19426966
- NR5A2: ExTRI2, TRRUST, GEREDB, NTNU Curated (4 up, 0 down); PMID 18191017
- PHGDH: ExTRI2; PMID 33301426
- CALCA: ExTRI2, TFactS, GEREDB, NTNU Curated (10 up, 0 down); PMID 20534813, 10620499, 11683901
- CD46: ExTRI2; PMID 23391762
- TH: ExTRI2, TRRUST, TFactS, GEREDB, NTNU Curated, DoRothEA_A (42 up, 3 down); PMID 11108136, 20100814, 20367754, 10407170, 15240392, 11238722, 16893419, 9038229 and 33 more
- FABP3: ExTRI2; PMID 33066354
- PRL: ExTRI2, TRRUST, TFactS, NTNU Curated (12 up, 0 down); PMID 17187171, 17925456, 1337142, 9397971, 10406465, 11751586, 15763432, 1386649 and 1 more
- CCND2: ExTRI2, NTNU Curated (7 up, 2 down); PMID 16301994, 17043650, 34916557, 15245432, 18504428, 30021350
- PMS1: ExTRI2; PMID 26004186
- SYN1: ExTRI2 (2 up, 1 down); PMID 26677139, 15659294, 31683445, 7529178
- PPRC1: ExTRI2; PMID 33087445, 16908542
- ACACA: ExTRI2, TRRUST (3 up, 0 down); PMID 19842072, 33066354
- IFNGR1: ExTRI2; PMID 23575689
- PTPA: ExTRI2, NTNU Curated (3 up, 0 down); PMID 22827437, 23431999, 21554241, 28188886
- DBP (D-box binding PAR bZIP transcription factor): ExTRI2 (2 up, 0 down); PMID 30100984
- MIF: ExTRI2, TFactS, NTNU Curated (7 up, 1 down); PMID 18034423, 9605932, 16854377, 19747950
- GRPR (gastrin releasing peptide receptor): ExTRI2, TRRUST, GEREDB (3 up, 0 down); PMID 18483184
- ST3GAL5 (ST3 beta-galactoside alpha-2,3-sialyltransferase 5): ExTRI2 (5 up, 0 down); PMID 14672710, 17464189, 15385432, 24934090
- ENO1: ExTRI2, GEREDB; PMID 15970516
- CDKN1A (cyclin dependent kinase inhibitor 1A): ExTRI2, NTNU Curated (13 up, 5 down); PMID 14520699, 21295542, 25379405, 26807478, 32440145, 11782425, 20805990, 30666499 and 6 more
- MUC4: ExTRI2, TRRUST, SIGNOR, GEREDB, NTNU Curated, DoRothEA_A (11 up, 0 down); PMID 19757157, 11418607, 28049186, 36615255
- PDGFB: ExTRI2; PMID 31530804
- HSPA5: ExTRI2, TFactS, NTNU Curated, Pavlidis2021; PMID 12871976, 1838791
- MYF5: SIGNOR (2 up, 0 down); PMID 21902831
- NR4A2: ExTRI2, TFactS, NTNU Curated, DoRothEA_A (25 up, 2 down); PMID 11884470, 12114266, 22294685, 22188298, 20715116, 34119603, 15106839, 31000586 and 10 more
- COL1A2: ExTRI2 (3 up, 0 down); PMID 36324232
- AICDA: ExTRI2, GEREDB (6 up, 0 down); PMID 17645870, 21169521
- SOX2: ExTRI2; PMID 28244015
- POSTN: ExTRI2 (6 up, 0 down); PMID 21367774, 35522701
- GSK3B: ExTRI2, TRRUST; PMID 11579131, 27190311, 36828617
- MIR26A1: GEREDB; PMID 19608742
- HES1: ExTRI2, SIGNOR (6 up, 0 down); PMID 14614508, 26804914, 25817041
- ABCG2: ExTRI2 (6 up, 1 down); PMID 25615818, 28383763, 37269551, 32015688, 30610963
- PVT1: ExTRI2; PMID 35063587, 28728223
- ITGB1: ExTRI2; PMID 34079084
- ARC: ExTRI2 (7 up, 0 down); PMID 28919534, 19396876, 29172439, 32005500, 23382855, 29932631, 19756388, 19144840 and 2 more
- GNRHR: ExTRI2, TFactS, NTNU Curated (3 up, 0 down); PMID 11466226, 21734267, 27268078
- SOX3 (SRY-box transcription factor 3): ExTRI2 (4 up, 0 down); PMID 24257117
- SFRP4: ExTRI2; PMID 12974383
- PSEN1: ExTRI2, TRRUST, TFactS, NTNU Curated, DoRothEA_A (14 up, 0 down); PMID 11116137, 17587310, 35096015, 33519376
- ATP2A2: ExTRI2, GEREDB (3 up, 0 down); PMID 8977381, 36561988, 35594380
- NMNAT2: ExTRI2, TRRUST, Pavlidis2021 (2 up, 0 down); PMID 22027994
- SRPK2: TFactS; PMID 14973073
- SLC2A3: ExTRI2, NTNU Curated (12 up, 0 down); PMID 23321477, 15054091, 23493374, 26240989, 23341039, 31817208, 32873793
- GRIA1: ExTRI2 (6 up, 0 down); PMID 23504989, 34419429, 33919872, 25746394
- GPX4: ExTRI2 (6 up, 1 down); PMID 33846793, 21252226, 35608139, 38188604, 37501933, 37121999
- CFH: ExTRI2; PMID 27918307
- GALR1: ExTRI2, TFactS, GEREDB, NTNU Curated (3 up, 0 down); PMID 11145992, 15934937
- DNM2: ExTRI2; PMID 35777482
- ARG1: ExTRI2, TFactS, GEREDB (7 up, 0 down); PMID 15541310, 17720160, 15465791, 25520004, 29249556, 26670206, 25296755, 26118414
- AQP5: ExTRI2 (3 up, 0 down); PMID 21991573, 29104484, 25781725, 20490816
- LPL: ExTRI2, NTNU Curated (9 up, 0 down); PMID 20693566, 33066354, 8663337, 1327133
- NTF3: ExTRI2 (4 up, 0 down); PMID 23404502, 11207803, 30746828, 37688590
- SPRR1B: ExTRI2, HTRI; PMID 20042643
- FOXM1 (forkhead box M1): ExTRI2 (2 up, 0 down); PMID 22613004
- MMP3: ExTRI2 (2 up, 0 down); PMID 36923530, 25393585
- OCA2: ExTRI2; PMID 34010639
- PIN1: ExTRI2 (2 up, 0 down); PMID 37929660
- MRC1: ExTRI2 (2 up, 0 down); PMID 29249556, 26118414
- DLL4: ExTRI2; PMID 26870802
- TAC1: ExTRI2, TFactS, NTNU Curated (4 up, 1 down); PMID 16515544, 18316470
- GRM7: ExTRI2; PMID 23467345
- HLA-A: ExTRI2; PMID 10845913
- CAMK4: ExTRI2 (3 up, 0 down); PMID 32417838, 16923323, 15917302
- AR: ExTRI2, TRRUST, NTNU Curated (2 up, 0 down); PMID 15994978, 21457548, 16088955, 24518515, 29439547
- KCTD12: ExTRI2; PMID 31311980
- CDK6: ExTRI2; PMID 18504428
- CCL26: NTNU Curated; PMID 21325281
- SPHK2: ExTRI2; PMID 25808826
- NEUROD1: ExTRI2 (3 up, 0 down); PMID 22940108, 19553437, 28157484
- IL4: ExTRI2 (2 up, 0 down); PMID 29249556, 29368606, 35978505
- HMGA2: ExTRI2 (4 up, 0 down); PMID 37997502, 37553583, 22726539, 34284697
- MIR3188: ExTRI2 (2 up, 0 down); PMID 28574502
- SIRT1: ExTRI2 (10 up, 2 down); PMID 21836635, 33068864, 26352206, 26990002, 33860590, 31023999, 30409902, 33256199 and 4 more
- AKAP8L: TFactS; PMID 14973073
- IRS2: ExTRI2, SIGNOR (8 up, 1 down); PMID 12842910, 21488836, 21949366, 25720341, 16271533, 23049845
- CXCL3: ExTRI2 (2 up, 0 down); PMID 37896979, 31678866
- KCNB1: ExTRI2 (2 up, 0 down); PMID 22118516
- ACVR1B: ExTRI2; PMID 34576190
- TTPA: ExTRI2, NTNU Curated (2 up, 0 down); PMID 23079030
- FTMT: ExTRI2 (6 up, 0 down); PMID 29348829, 30069985
- PDGFRB: ExTRI2; PMID 20876357
- MYH10: ExTRI2, TFactS; PMID 11139473
- CCNA2: ExTRI2, GEREDB, NTNU Curated (11 up, 15 down); PMID 19343785, 17325033, 20857405, 8641461, 11160720, 12869629, 34445994, 7760825 and 7 more
- GABRA1: ExTRI2, NTNU Curated; PMID 18180303
- FSHB: ExTRI2, NTNU Curated (14 up, 2 down); PMID 23393127, 8592521, 18550775, 21986493, 20008557, 26835742, 17446183, 9625677
- SPP1: ExTRI2, TFactS, NTNU Curated (11 up, 2 down); PMID 20587945, 21467818, 21276840, 20965237, 17413042, 26395740, 35106922, 17574222 and 3 more
- LIN28A: ExTRI2 (2 up, 0 down); PMID 31754343, 29770701
- IL13RA2: ExTRI2 (2 up, 0 down); PMID 27986643
- STAT3: ExTRI2, TFactS, GEREDB (3 up, 0 down); PMID 11134186, 12847226, 19258499, 31469186, 28237700, 25623089
- ACADM: ExTRI2; PMID 25975952
- PCK1: ExTRI2, TFactS, NTNU Curated, DoRothEA_A (26 up, 0 down); PMID 10085123, 10854692, 11092886, 19583954, 20137375, 23058912, 24046422, 8093246 and 25 more
- MSX2: ExTRI2; PMID 29577917, 22697792
- RPS3A: ExTRI2; PMID 12463423
- CDH1: ExTRI2 (2 up, 0 down); PMID 29480949
- MCAM: ExTRI2, NTNU Curated (7 up, 1 down); PMID 19703903, 33747748, 11642609, 20805990, 21147226, 24743054, 15523674, 25728681 and 1 more
- CLDN11: ExTRI2, NTNU Curated, Pavlidis2021 (7 up, 0 down); PMID 17226765, 28203706
- CCR5: ExTRI2, NTNU Curated (2 up, 0 down); PMID 18511806, 24832521, 22050776, 21719243
- RUNX2: ExTRI2 (6 up, 0 down); PMID 33296074, 27716996, 22133875, 29848179, 36425259, 33240219, 25737953
- MC2R: ExTRI2, TRRUST, NTNU Curated (3 up, 0 down); PMID 17712720
- VEGFC: ExTRI2; PMID 37409440
- SCARB1: ExTRI2, GEREDB, NTNU Curated (4 up, 0 down); PMID 16298471
- GPAT4: ExTRI2; PMID 33066354
- METTL5: ExTRI2; PMID 36602428
- HK2: ExTRI2, TFactS, NTNU Curated (6 up, 0 down); PMID 20958264, 32274668, 32821160, 27252492
- SKA2 (spindle and kinetochore associated complex subunit 2): ExTRI2 (2 up, 0 down); PMID 20470754, 26824422, 30906829
- DNM1: ExTRI2 (2 up, 0 down); PMID 20563839
- ATF3: ExTRI2, GEREDB, NTNU Curated (13 up, 4 down); PMID 18719024, 22607375, 30964189, 33227547, 25494848, 31110186, 21451036, 27043582 and 11 more
- SLCO1A2: ExTRI2; PMID 17244698
- HDAC2: ExTRI2 (6 up, 0 down); PMID 15291742, 33725236, 10803591, 27641328
- HTR2A: ExTRI2; PMID 37311497
- PBK: ExTRI2, NTNU Curated; PMID 16171862, 17482142
- AGRN: ExTRI2; PMID 33135566
- ATF4: ExTRI2, NTNU Curated; PMID 15888447, 23339444
- ITGA10: ExTRI2; PMID 34706747
- AREG: ExTRI2, NTNU Curated (11 up, 0 down); PMID 22570239, 16207795, 16088955, 20498639, 26300003, 26453611, 18467523, 33068422 and 2 more
- CLDN5: ExTRI2; PMID 35892657
- SIK1: ExTRI2, NTNU Curated (2 up, 0 down); PMID 24106266, 19244510, 23993098, 17468767
- PDYN: ExTRI2, GEREDB, DoRothEA_A (5 up, 0 down); PMID 19106229, 22086359, 11739600, 17219962, 16257473, 7583020, 28327597, 9473689 and 3 more
- IRAK3: ExTRI2; PMID 22928050
- AKT1: ExTRI2, NTNU Curated (12 up, 0 down); PMID 17152074, 11694510, 21325296, 30553445, 24981026, 15389876, 33297760, 37541971 and 4 more
- GDF2: ExTRI2; PMID 35063533
- SPON1: ExTRI2; PMID 27091427
- LPIN1: ExTRI2; PMID 33066354
- CPT1A: NTNU Curated, DoRothEA_A; PMID 12107181
- SEC63: TFactS; PMID 14973073
- HAS2: ExTRI2 (8 up, 0 down); PMID 31082772, 30021350, 34455221, 32284328, 28188289
- NECTIN2: ExTRI2, NTNU Curated, Pavlidis2021 (3 up, 0 down); PMID 16250013
- TNFSF11: ExTRI2, CytReg, GEREDB, NTNU Curated (16 up, 6 down); PMID 16914731, 15731115, 19880655, 17053039, 12364326, 23439434, 25187507, 35835230 and 8 more
